MNXR181886: aldehyde dehydrogenase [NAD(P)+]

Reaction: NADH (MNXM10) + (8Z,11Z,14Z)-eicosatrienoate (MNXM1370278) = isopimara-7,15-dienal (MNXM734844) + NAD(+) (MNXM8) + H2O (WATER)
Not balanced or not checked.
Compounds:
- NADH (MNXM10; chebi:57945), C21H27N7O14P2, charge -2, SMILES NC(=O)C1=CN([C@@H]2O[C@H](COP(=O)([O-])OP(=O)([O-])OC[C@H]3O[C@@H](N4C=NC5=C4N=CN=C5N)[C@H](O)[C@@H]3O)[C@@H](O)[C@H]2O)C=CC1
- (8Z,11Z,14Z)-eicosatrienoate (MNXM1370278; chebi:71589), C20H33O2, charge -1, SMILES CCCCC/C=C\C/C=C\C/C=C\CCCCCCC(=O)[O-]
- isopimara-7,15-dienal (MNXM734844; chebi:52485), C20H30O, charge 0, SMILES C=C[C@@]1(C)CC[C@H]2C(=CC[C@@H]3[C@]2(C)CCC[C@@]3(C)C=O)C1
- NAD(+) (MNXM8; chebi:57540), C21H26N7O14P2, charge -1, SMILES NC(=O)C1=CC=C[N+]([C@@H]2O[C@H](COP(=O)([O-])OP(=O)([O-])OC[C@H]3O[C@@H](N4C=NC5=C4N=CN=C5N)[C@H](O)[C@@H]3O)[C@@H](O)[C@H]2O)=C1
- H2O (WATER; mnx:WATER), H2O, charge 0, SMILES [H]O[H]
EC numbers: 1.2.1.5 (aldehyde dehydrogenase [NAD(P)(+)])

The same reaction in each source database:
- ModelSEED rxn36575 (aldehyde dehydrogenase [NAD(P)+]; ALDEHYDE-DEHYDROGENASE-NADORNOP+-RXN.c.metaexp.CPD-8120_CPD-8728_NAD_NADH; ALDH; aldehyde:NAD(P)+ oxidoreductase): H2O + NAD + 2 H+ + Isopimaradienal = NADH + 8,11,14-Icosatrienoate
